nickel chloride (part 2 of 2)
Rattus norvegicus, Comparative Toxicogenomics Database, MeSH C022838

- Fatty Acids, Omega-3 inhibits the reaction [[[nickel chloride results in increased abundance of Nickel] co-treated with [Cadmium Chloride results in increased abundance of Cadmium]] results in decreased glutathione transferase activity], in Kidney (PMID 31639282)
- [[nickel chloride results in increased abundance of Nickel] co-treated with [Cadmium Chloride results in increased abundance of Cadmium]] results in decreased glutathione transferase activity, in Liver (PMID 31639282)
- [[nickel chloride results in increased abundance of Nickel] co-treated with [Cadmium Chloride results in increased abundance of Cadmium]] results in decreased glutathione transferase activity, in Kidney (PMID 31639282)
- [nickel chloride results in increased abundance of Nickel] which results in decreased glutathione transferase activity, in Liver (PMID 31639282)
- [nickel chloride results in increased abundance of Nickel] which results in decreased glutathione transferase activity, in Kidney (PMID 31639282)
- Fatty Acids, Omega-3 inhibits the reaction [[[nickel chloride results in increased abundance of Nickel] co-treated with [Cadmium Chloride results in increased abundance of Cadmium]] results in increased lactate dehydrogenase activity], in Serum (PMID 31639282)
- [[nickel chloride results in increased abundance of Nickel] co-treated with [Cadmium Chloride results in increased abundance of Cadmium]] results in increased lactate dehydrogenase activity, in Serum (PMID 31639282)
- [nickel chloride results in increased abundance of Nickel] which results in increased lactate dehydrogenase activity, in Serum (PMID 31639282)
- Fatty Acids, Omega-3 inhibits the reaction [[[[nickel chloride results in increased abundance of Nickel] co-treated with [Cadmium Chloride results in increased abundance of Cadmium]] affects lipid catabolic process] which results in increased abundance of Malondialdehyde], in Liver (PMID 31639282)
- Fatty Acids, Omega-3 inhibits the reaction [[[[nickel chloride results in increased abundance of Nickel] co-treated with [Cadmium Chloride results in increased abundance of Cadmium]] affects lipid catabolic process] which results in increased abundance of Malondialdehyde], in Kidney (PMID 31639282)
- Hydroxyapatites analog inhibits the reaction [nickel chloride results in increased lipid catabolic process], in Liver (PMID 25220231)
- Hydroxyapatites analog inhibits the reaction [nickel chloride results in increased lipid catabolic process], in Kidney (PMID 25220231)
- Hydroxyapatites analog inhibits the reaction [nickel chloride results in increased lipid catabolic process], in Spleen (PMID 25220231)
- Hydroxyapatites analog inhibits the reaction [nickel chloride results in increased lipid catabolic process], in Erythrocytes (PMID 25220231)
- Hydroxyapatites analog inhibits the reaction [nickel chloride results in increased lipid catabolic process] (PMID 25560666)
- [[nickel chloride results in increased abundance of Nickel] co-treated with [Cadmium Chloride results in increased abundance of Cadmium]] affects lipid catabolic process, in Liver (PMID 31639282)
- [[nickel chloride results in increased abundance of Nickel] co-treated with [Cadmium Chloride results in increased abundance of Cadmium]] affects lipid catabolic process, in Kidney (PMID 31639282)
- [[[nickel chloride results in increased abundance of Nickel] co-treated with [Cadmium Chloride results in increased abundance of Cadmium]] affects lipid catabolic process] which results in increased abundance of Malondialdehyde, in Liver (PMID 31639282)
- [[[nickel chloride results in increased abundance of Nickel] co-treated with [Cadmium Chloride results in increased abundance of Cadmium]] affects lipid catabolic process] which results in increased abundance of Malondialdehyde, in Kidney (PMID 31639282)
- [nickel chloride results in increased abundance of Nickel] which affects lipid catabolic process, in Liver (PMID 31639282)
- [nickel chloride results in increased abundance of Nickel] which affects lipid catabolic process, in Kidney (PMID 31639282)
- [[nickel chloride results in increased abundance of Nickel] which affects lipid catabolic process] which results in increased abundance of Malondialdehyde, in Liver (PMID 31639282)
- [[nickel chloride results in increased abundance of Nickel] which affects lipid catabolic process] which results in increased abundance of Malondialdehyde, in Kidney (PMID 31639282)
- nickel chloride results in increased lipid catabolic process, in Liver (PMID 25220231)
- nickel chloride results in increased lipid catabolic process, in Kidney (PMID 25220231)
- nickel chloride results in increased lipid catabolic process, in Spleen (PMID 25220231)
- nickel chloride results in increased lipid catabolic process, in Erythrocytes (PMID 25220231)
- nickel chloride results in increased lipid catabolic process (PMID 25560666)
- nickel chloride affects liver morphogenesis, in Liver (PMID 21618677)
- Selenium inhibits the reaction [nickel chloride affects liver morphogenesis], in Liver (PMID 21618677)
- nickel chloride affects membrane depolarization, in Brain, Neurons (PMID 28713246)
- Fatty Acids, Omega-3 inhibits the reaction [[[nickel chloride results in increased abundance of Nickel] co-treated with [Cadmium Chloride results in increased abundance of Cadmium]] affects micronucleus organization], in Erythrocytes (PMID 31639282)
- [[nickel chloride results in increased abundance of Nickel] co-treated with [Cadmium Chloride results in increased abundance of Cadmium]] affects micronucleus organization, in Erythrocytes (PMID 31639282)
- [nickel chloride results in increased abundance of Nickel] which results in increased micronucleus organization, in Erythrocytes (PMID 31639282)
- Fatty Acids, Omega-3 inhibits the reaction [[[[nickel chloride results in increased abundance of Nickel] co-treated with [Cadmium Chloride results in increased abundance of Cadmium]] affects nitric oxide metabolic process] which results in increased abundance of Nitric Oxide], in Liver (PMID 31639282)
- Fatty Acids, Omega-3 inhibits the reaction [[[[nickel chloride results in increased abundance of Nickel] co-treated with [Cadmium Chloride results in increased abundance of Cadmium]] affects nitric oxide metabolic process] which results in increased abundance of Nitric Oxide], in Kidney (PMID 31639282)
- [[nickel chloride results in increased abundance of Nickel] co-treated with [Cadmium Chloride results in increased abundance of Cadmium]] affects nitric oxide metabolic process, in Liver (PMID 31639282)
- [[nickel chloride results in increased abundance of Nickel] co-treated with [Cadmium Chloride results in increased abundance of Cadmium]] affects nitric oxide metabolic process, in Kidney (PMID 31639282)
- [[[nickel chloride results in increased abundance of Nickel] co-treated with [Cadmium Chloride results in increased abundance of Cadmium]] affects nitric oxide metabolic process] which results in increased abundance of Nitric Oxide, in Liver (PMID 31639282)
- [[[nickel chloride results in increased abundance of Nickel] co-treated with [Cadmium Chloride results in increased abundance of Cadmium]] affects nitric oxide metabolic process] which results in increased abundance of Nitric Oxide, in Kidney (PMID 31639282)
- [nickel chloride results in increased abundance of Nickel] which affects nitric oxide metabolic process, in Liver (PMID 31639282)
- [nickel chloride results in increased abundance of Nickel] which affects nitric oxide metabolic process, in Kidney (PMID 31639282)
- [[nickel chloride results in increased abundance of Nickel] which affects nitric oxide metabolic process] which results in increased abundance of Nitric Oxide, in Liver (PMID 31639282)
- [[nickel chloride results in increased abundance of Nickel] which affects nitric oxide metabolic process] which results in increased abundance of Nitric Oxide, in Kidney (PMID 31639282)
- nickel chloride affects positive regulation of apoptotic DNA fragmentation, in Kidney Tubules, Proximal, Cell Line (PMID 24448832)
- alpha-Tocopherol inhibits the reaction [nickel chloride affects positive regulation of apoptotic process], in Kidney Tubules, Proximal, Cell Line (PMID 24448832)
- Cycloserine inhibits the reaction [nickel chloride affects positive regulation of apoptotic process], in Kidney Tubules, Proximal, Cell Line (PMID 24448832)
- fumonisin B1 inhibits the reaction [nickel chloride affects positive regulation of apoptotic process], in Kidney Tubules, Proximal, Cell Line (PMID 24448832)
- nickel chloride affects positive regulation of apoptotic process, in Kidney Tubules, Proximal, Cell Line (PMID 24448832)
- valspodar promotes the reaction [nickel chloride affects positive regulation of apoptotic process], in Kidney Tubules, Proximal, Cell Line (PMID 24448832)
- nickel chloride affects positive regulation of ceramide biosynthetic process, in Kidney Tubules, Proximal, Cell Line (PMID 24448832)
- valspodar promotes the reaction [nickel chloride affects positive regulation of ceramide biosynthetic process], in Kidney Tubules, Proximal, Cell Line (PMID 24448832)
- Fatty Acids, Omega-3 inhibits the reaction [[[[nickel chloride results in increased abundance of Nickel] co-treated with [Cadmium Chloride results in increased abundance of Cadmium]] affects reactive nitrogen species metabolic process] which results in increased abundance of Reactive Nitrogen Species], in Liver (PMID 31639282)
- Fatty Acids, Omega-3 inhibits the reaction [[[[nickel chloride results in increased abundance of Nickel] co-treated with [Cadmium Chloride results in increased abundance of Cadmium]] affects reactive nitrogen species metabolic process] which results in increased abundance of Reactive Nitrogen Species], in Kidney (PMID 31639282)
- [[nickel chloride results in increased abundance of Nickel] co-treated with [Cadmium Chloride results in increased abundance of Cadmium]] affects reactive nitrogen species metabolic process, in Liver (PMID 31639282)
- [[nickel chloride results in increased abundance of Nickel] co-treated with [Cadmium Chloride results in increased abundance of Cadmium]] affects reactive nitrogen species metabolic process, in Kidney (PMID 31639282)
- [[[nickel chloride results in increased abundance of Nickel] co-treated with [Cadmium Chloride results in increased abundance of Cadmium]] affects reactive nitrogen species metabolic process] which results in increased abundance of Reactive Nitrogen Species, in Liver (PMID 31639282)
- [[[nickel chloride results in increased abundance of Nickel] co-treated with [Cadmium Chloride results in increased abundance of Cadmium]] affects reactive nitrogen species metabolic process] which results in increased abundance of Reactive Nitrogen Species, in Kidney (PMID 31639282)
- [nickel chloride results in increased abundance of Nickel] which affects reactive nitrogen species metabolic process, in Liver (PMID 31639282)
- [nickel chloride results in increased abundance of Nickel] which affects reactive nitrogen species metabolic process, in Kidney (PMID 31639282)
- [[nickel chloride results in increased abundance of Nickel] which affects reactive nitrogen species metabolic process] which results in increased abundance of Reactive Nitrogen Species, in Liver (PMID 31639282)
- [[nickel chloride results in increased abundance of Nickel] which affects reactive nitrogen species metabolic process] which results in increased abundance of Reactive Nitrogen Species, in Kidney (PMID 31639282)
- nickel chloride affects reactive oxygen species metabolic process, in Kidney Tubules, Proximal, Cell Line (PMID 24448832)
- nickel chloride affects response to oxidative stress, in Kidney Tubules, Proximal, Cell Line (PMID 24448832)
- ABCB1 protein inhibits the reaction [nickel chloride affects response to toxic substance], in Kidney Tubules, Proximal, Cell Line (PMID 24448832)
- alpha-Tocopherol inhibits the reaction [nickel chloride affects response to toxic substance], in Kidney Tubules, Proximal, Cell Line (PMID 24448832)
- Cycloserine inhibits the reaction [nickel chloride affects response to toxic substance], in Kidney Tubules, Proximal, Cell Line (PMID 24448832)
- fumonisin B1 inhibits the reaction [nickel chloride affects response to toxic substance], in Kidney Tubules, Proximal, Cell Line (PMID 24448832)
- nickel chloride affects response to toxic substance, in Kidney Tubules, Proximal, Cell Line (PMID 24448832)
- [n-(n-nonyl)-deoxygalactonojirimycin results in decreased activity of UGCG protein] inhibits the reaction [nickel chloride affects response to toxic substance], in Kidney Tubules, Proximal, Cell Line (PMID 24448832)
- Fatty Acids, Omega-3 inhibits the reaction [[[nickel chloride results in increased abundance of Nickel] co-treated with [Cadmium Chloride results in increased abundance of Cadmium]] results in decreased superoxide dismutase activity], in Liver (PMID 31639282)
- Fatty Acids, Omega-3 inhibits the reaction [[[nickel chloride results in increased abundance of Nickel] co-treated with [Cadmium Chloride results in increased abundance of Cadmium]] results in decreased superoxide dismutase activity], in Kidney (PMID 31639282)
- Hydroxyapatites analog inhibits the reaction [nickel chloride results in decreased superoxide dismutase activity], in Liver (PMID 25220231)
- Hydroxyapatites analog inhibits the reaction [nickel chloride results in decreased superoxide dismutase activity], in Kidney (PMID 25220231)
- Hydroxyapatites analog inhibits the reaction [nickel chloride results in decreased superoxide dismutase activity], in Spleen (PMID 25220231)
- Hydroxyapatites analog inhibits the reaction [nickel chloride results in decreased superoxide dismutase activity], in Erythrocytes (PMID 25220231)
- nickel chloride results in decreased superoxide dismutase activity, in Liver (PMID 25220231)
- nickel chloride results in decreased superoxide dismutase activity, in Kidney (PMID 25220231)
- nickel chloride results in decreased superoxide dismutase activity, in Spleen (PMID 25220231)
- nickel chloride results in decreased superoxide dismutase activity, in Erythrocytes (PMID 25220231)
- [[nickel chloride results in increased abundance of Nickel] co-treated with [Cadmium Chloride results in increased abundance of Cadmium]] results in decreased superoxide dismutase activity, in Liver (PMID 31639282)
- [[nickel chloride results in increased abundance of Nickel] co-treated with [Cadmium Chloride results in increased abundance of Cadmium]] results in decreased superoxide dismutase activity, in Kidney (PMID 31639282)
- [nickel chloride results in increased abundance of Nickel] which results in decreased superoxide dismutase activity, in Liver (PMID 31639282)
- Fatty Acids, Omega-3 inhibits the reaction [[[[nickel chloride results in increased abundance of Nickel] co-treated with [Cadmium Chloride results in increased abundance of Cadmium]] affects urea cycle] which results in increased abundance of Urea], in Serum (PMID 31639282)
- [[nickel chloride results in increased abundance of Nickel] co-treated with [Cadmium Chloride results in increased abundance of Cadmium]] affects urea cycle, in Serum (PMID 31639282)
- [[[nickel chloride results in increased abundance of Nickel] co-treated with [Cadmium Chloride results in increased abundance of Cadmium]] affects urea cycle] which results in increased abundance of Urea, in Serum (PMID 31639282)
- [nickel chloride results in increased abundance of Nickel] which affects urea cycle, in Serum (PMID 31639282)
- [[nickel chloride results in increased abundance of Nickel] which affects urea cycle] which results in increased abundance of Urea, in Serum (PMID 31639282)
